Complex: bZIP transcription factor complex, ATF5-BATF
Organism: Homo sapiens
Complex Portal accession: CPX-6585
Assembly: Heterodimer

Transcription factor complex which binds to a specific DNA consensus sequence to regulate transcription. The DNA recognition sequence depends on the composition of the bZIP dimer with the complex either binding to the preferred region of one of the partners or to a novel bZIP cognate site.

Properties: Dimerization is mediated by the basic leucine-zipper (bZIP) 60-80 amino acid domain, consisting of a highly conserved DNA binding basic region and a more diversified leucine zipper dimerization region. The latter domain adopts an alpha helical structure where leucine, or leucine-like, side chains line up on the same side of the helix and interact with the alpha helix of the leucine zipper of the other family member to enable dimer formation. DNA binding specificity appears to be linked to low-affinity binding sites which guide transcription factors to their cognate target sites.

Gene Ontology: RNA polymerase II transcription regulatory region sequence-specific DNA binding (GO:0000977); RNA polymerase II transcription regulator complex (GO:0090575); nucleus (GO:0005634); DNA-binding transcription factor activity, RNA polymerase II-specific (GO:0000981); regulation of transcription by RNA polymerase II (GO:0006357)

Components:
BATF (Basic leucine zipper transcriptional factor ATF-like, UniProt Q16520), 1 copy
ATF5 (Cyclic AMP-dependent transcription factor ATF-5, UniProt Q9Y2D1), 1 copy

Evidence: physical interaction evidence used in manual assertion (ECO:0000353); intact:EBI-10892033
References: PMID 20102225, PMID 28186491, PMID 23661758